Npr1 (MGI:MGI:97371)
GO-CAM causal activity model. Organism: Mus musculus.

Annotated activities:
- Npr1 has guanylate cyclase activity [PMID 11997476]
- Npr1 acts causally upstream of or within not regulation of blood pressure [PMID 11997476]
Other statements:
- Npr1 (part of signaling receptor complex) [PMID 23382219]